Reaction class: C1x-C2x:*-*:C1x+C1z-C1x+C2y; C1z-C2y:O2x-*:C1a+C1x+C1x-C1a+C1x+C2x; O2x-O1a:C1z-*:C1z-C1d
KEGG reaction class RC01512 (atom-type changes at the reaction centre, the different atoms and the matched atoms)

Substrate-product pairs:
  1,8-Cineole / (-)-alpha-Terpineol

Reactions:
  (-)-alpha-Terpineol <=> 1,8-Cineole (R06422)

Pathways:
  Monoterpenoid biosynthesis (rn00902)
  Biosynthesis of secondary metabolites (rn01110)

Orthologs:
  1,8-cineole synthase [EC:4.2.3.108] (K07385)
